Organism: Mus musculus

Ligands in cell-cell communication lists:
- Apoa1 (Apolipoprotein A-I): listed by NicheNet v1; predicted
- Klk1b22 (Kallikrein 1-related peptidase b22): listed by NicheNet v1; predicted
- Pcdh1: listed by NicheNet v1; predicted

Receptor: Olfr926